Automatic matches of the figure's words to Homo sapiens gene names (unchecked): MAPK8IP3, PTK2, RAC1, RAC3, RHOG, TIAM1, RAC2, MAPK8

Caption: Schematic representation of pathways affected by cyclic strain causing inhibition of migration of AECs. After injury, signals from integrin receptors in the extracellular matrix activate two signaling pathways, one that leads to phosphorylation of FAK and one that leads to activation of Rac via activation of PI3K. Both lead to phosphorylation of JNK and thus to cell migration. Both pathways may be down-regulated by cyclic mechanical stretch, and loss of either pathway slows cell migration.
Paper: Cyclic Mechanical Stretch Decreases Cell Migration by Inhibiting Phosphatidylinositol 3-Kinase- and Focal Adhesion Kinase-mediated JNK1 Activation. Leena P. Desai, et al. J Biol Chem. 2010 Feb 12;285(7):4511-4519. PMC2836056, F9
Pathway figure: Schematic representation of pathways affected by cyclic strain causing inhibition of migration of AECs
